MNXR117259: RXN-11959.c

Reaction: 4alpha-carboxy-5alpha-cholesta-7,24-dien-3beta-ol (MNXM10247) + NAD(+) (MNXM8) = NADH (MNXM10) + CO2 (MNXM13) + 5alpha-cholesta-7,24-dien-3-one (MNXM14956)
Mass and charge balanced.
Compounds:
- 4alpha-carboxy-5alpha-cholesta-7,24-dien-3beta-ol (MNXM10247; metacycM:CPD-12928), C28H43O3, charge -1, SMILES CC(C)=CCC[C@@H](C)[C@H]1CC[C@H]2C3=CC[C@H]4[C@H](C(=O)[O-])[C@@H](O)CC[C@]4(C)[C@H]3CC[C@]12C
- NAD(+) (MNXM8; chebi:57540), C21H26N7O14P2, charge -1, SMILES NC(=O)C1=CC=C[N+]([C@@H]2O[C@H](COP(=O)([O-])OP(=O)([O-])OC[C@H]3O[C@@H](N4C=NC5=C4N=CN=C5N)[C@H](O)[C@@H]3O)[C@@H](O)[C@H]2O)=C1
- NADH (MNXM10; chebi:57945), C21H27N7O14P2, charge -2, SMILES NC(=O)C1=CN([C@@H]2O[C@H](COP(=O)([O-])OP(=O)([O-])OC[C@H]3O[C@@H](N4C=NC5=C4N=CN=C5N)[C@H](O)[C@@H]3O)[C@@H](O)[C@H]2O)C=CC1
- CO2 (MNXM13; chebi:16526), CO2, charge 0, SMILES O=C=O
- 5alpha-cholesta-7,24-dien-3-one (MNXM14956; metacycM:CPD-12929), C27H42O, charge 0, SMILES CC(C)=CCC[C@@H](C)[C@H]1CC[C@H]2C3=CC[C@H]4CC(=O)CC[C@]4(C)[C@H]3CC[C@]12C
EC numbers: 1.1.1.-; 1.1.1.418 (plant 3beta-hydroxysteroid-4alpha-carboxylate 3-dehydrogenase (decarboxylating))

The same reaction in each source database:
- MetaCyc RXN-11959: 4alpha-carboxy-5alpha-cholesta-7,24-dien-3beta-ol + NAD+ => 5alpha-cholesta-7,24-dien-3-one + NADH + CO2
- ModelSEED rxn22272 (RXN-11959.c): NAD + 4alpha-carboxy-5alpha-cholesta-7,24-dien-3beta-ol = NADH + CO2 + 5alpha-cholesta-7,24-dien-3-one
